17,18-epoxy-17-hydroxycur-19-ene N-malonyltransferase
EC 2.3.1.325
Class: Transferases > Acyltransferases > Transferring groups other than aminoacyl groups
Systematic name: malonyl-CoA:17,18-epoxy-17-hydroxycur-19-ene N-malonyltransferase
Also called: Wieland-Gumlich aldehyde N-malonyltransferase

Reaction:
- malonyl-CoA + 17,18-epoxy-17-hydroxycur-19-ene = CoA + prestrychnine

Reactions in KEGG:
- Wieland-Gumlich aldehyde + Malonyl-CoA <=> Prestrychnine + CoA (R13334)

Substrates:
- malonyl-CoA; 17,18-epoxy-17-hydroxycur-19-ene

Products:
- CoA; prestrychnine

Pathways:
- Indole alkaloid biosynthesis (map00901)
- Metabolic pathways (map01100)
- Biosynthesis of secondary metabolites (map01110)

Comment:
- The enzyme, characterized from the tree Strychnos nux-vomica, catalyses the last step in the biosynthesis of strychnine. The product, prestrychnine, undergoes a slow spontaneous decarboxylation and cyclization, forming strychnine.

Orthologs:
- 17,18-epoxy-17-hydroxycur-19-ene N-malonyltransferase (AT, K27784)

History:
- EC 2.3.1.325 created 2024

References:
- Hong B et al. Biosynthesis of strychnine. Nature 607:617-622 (2022) PMID:35794473
